Pathway figure: Gene activities in the cytokine-cytokine receptor interaction pathway
Paper: Identification of Alternatively-Activated Pathways between Primary Breast Cancer and Liver Metastatic Cancer Using Microarray Data. Limei Wang, et al. Genes (Basel). 2019 Oct;10(10):753. PMC6826985, F5
Candidate Homo sapiens genes, from OCR of the figure and alias matching: TNF, INHBA, OSM, KDR, CCL2, FLT4, SP1, IL2, KIT, LTA, LTBR, LTB, FAS, CSF3, CD40, LEP, IL10, IL20RA, IL4, GAL, EPO, EPOR, EDA, GH2, IL11RA, ACR, VEGFA, INHBC, INHBE, LIFR, LIF, CNTF, AMH, BMP2, IL2RB, LEPR, CCR2, IL4R, TRO, MPL, IFNK, IL34, EDAR
Candidate Mus musculus genes, from OCR of the figure and alias matching: Tnf, Lar, Cxcl2, Inhba, Osm, Kdr, Ccl2, Flt4, Sp1, Il2, Kit, Ccl12, Lta, Ltbr, Ltb, Ifna, Fas, Csf3, Cd40, Lep, Il10, Il20ra, Il4, Gal, Epo, Epor, Eda, Ccl6, Frl, Acr, Vegfa, Inhbc, sps, Inhbe, Lifr, Lif, Cntf, Amh, Bmp2, Il2rb, Lepr, Ccr2, Tro, Mpl, Tl, ti, Cxcl9, Ifnab, Ifnk, Il34, Edar
